# TLR2-TLR10 toll-like receptor complex
Type: complex
Organism: Homo sapiens
Identifier: SIGNOR-C714
Members: TLR10, TLR2

Curated causal relations that act on it:
lipopolysaccharide (small molecule) up-regulates the activity of TLR2-TLR10 toll-like receptor complex (complex) by binding.
  Evidence (PMID 34180006; Homo sapiens): TLR10 may heterodimerize with TLR2 to recognize LPS and heat shock proteins (HSP60) of Helicobacter pylori (H. pylori) to trigger innate immune responses.

TLR10 (Toll-like receptor 10) is a component of TLR2-TLR10 toll-like receptor complex (complex).
  Evidence (PMID 34180006; Homo sapiens): TLR10, another member of the TLR2 subfamily, has high structural homology with TLR1 and TLR6. It can homo-dimerize or heterodimerize with TLR1 and TLR2

TLR2 (Toll-like receptor 2) is a component of TLR2-TLR10 toll-like receptor complex (complex).
  Evidence (PMID 34180006; Homo sapiens): TLR10, another member of the TLR2 subfamily, has high structural homology with TLR1 and TLR6. It can homo-dimerize or heterodimerize with TLR1 and TLR2